SACK1G (family with sequence similarity 83, member G)
Signalling relations curated in SPIKE. Organism: Homo sapiens.

- Interacts with: YWHAQ (Y2H) [PMID 17145710]